TREM2 signaling and function
TREM2 in Neurodegenerative Diseases. Taylor R. Jay, et al. Mol Neurodegener. 2017;12:56. PMC5541421, F4

TREM2 signaling and function. TREM2 has been proposed to bind to a variety of different ligands, categorized here by lipids, lipoproteins and ligands associated with damage- or pathogen-related molecular patterns. These ligands bind to the TREM2 receptor. Following ligand binding, TREM2 can associate with DAP12 homodimers or DAP12/DAP10 heterodimers to mediate downstream signaling. This signaling requires phosphorylation of the adaptor, following which activating (shown on left in green) or inhibitory (shown on right in red) signaling components can bind. These activating components have been shown to initiate different downstream pathways that lead to cell proliferation and differentiation, survival, phagocytosis, chemotaxis and inflammation. While many other signaling components are thought to play a role downstream of TREM2 activation, only those validated as part of the signaling pathway responsible for the listed functions have been included here. Association with inhibitory components is thought to prevent activation of these downstream pathways. Lipids: PE [, ], PS [, , , , ], PA [, , ], PG [, , ], PC [, , , , ], PI [, , ], CL [, , ], SM [, , , ], LA [, ], SA [, , , ], Apo-/lipoproteins: ApoE [, , ], ApoJ [], ApoA-1 [, ], ApoA-II [, ], LDL, HDL [, , ], PAMP/DAMPs: [, ], (−) bacterial products (LPS, LTA) [], Nucleic Acids [], Heat Shock protien 60 [], Apoptotic cells [, , , , ], Macropahages [], Astrocytoma cells []

Possible Homo sapiens genes, matched automatically to the figure's text: APOE, LTA, PAM, PC, TREM2, SYK, CCR7, CTNNB1
Possible Mus musculus genes, matched automatically to the figure's text: Apo, Apoe, Lta, Ps, Pam, pc, Trem2, Syk, Ccr7, Ctnnb1
